bisphenol A
Brachionus koreanus, Comparative Toxicogenomics Database, MeSH C006780

Effects on cell and tissue processes:
- bisphenol A results in increased detoxification, in Tissues (PMID 29604499)
- [bisphenol A results in increased glutathione transferase activity] which results in increased glutathione derivative biosynthetic process, in Tissues (PMID 29604499)
- bisphenol A results in increased glutathione transferase activity, in Tissues (PMID 29604499)
- bisphenol A results in decreased multicellular organism reproduction, in Genitalia (PMID 29604499)
- bisphenol A results in increased oxidoreductase activity, acting on paired donors, with incorporation or reduction of molecular oxygen, reduced flavin or flavoprotein as one donor, and incorporation of one atom of oxygen, in Tissues (PMID 29604499)
- bisphenol A results in increased positive regulation of reactive oxygen species biosynthetic process, in Tissues (PMID 29604499)
- bisphenol A affects xenobiotic transport, in Tissues (PMID 29604499)
